Reactions recorded in HMDB (Homo sapiens)

6-[3,4-dihydroxy-6-(hydroxymethyl)-5-methoxyoxan-2-yl]-2-(3,4-dihydroxyphenyl)-5,7-dihydroxy-4H-chromen-4-one = {2-[2-(3,4-dihydroxyphenyl)-5,7-dihydroxy-4-oxo-4H-chromen-6-yl]-4-hydroxy-6-(hydroxymethyl)-5-methoxyoxan-3-yl}oxidanesulfonic acid
6-[3,4-dihydroxy-6-(hydroxymethyl)-5-methoxyoxan-2-yl]-5,7-dihydroxy-2-(2,4,5-trihydroxyphenyl)-4H-chromen-4-one = 6-(2-{6-[3,4-dihydroxy-6-(hydroxymethyl)-5-methoxyoxan-2-yl]-5,7-dihydroxy-4-oxo-4H-chromen-2-yl}-4,5-dihydroxyphenoxy)-3,4,5-trihydroxyoxane-2-carboxylic acid
6-[3,4-dihydroxy-6-(hydroxymethyl)-5-methoxyoxan-2-yl]-5,7-dihydroxy-2-(2,4,5-trihydroxyphenyl)-4H-chromen-4-one = 6-({6-[3,4-dihydroxy-6-(hydroxymethyl)-5-methoxyoxan-2-yl]-5-hydroxy-4-oxo-2-(2,4,5-trihydroxyphenyl)-4H-chromen-7-yl}oxy)-3,4,5-trihydroxyoxane-2-carboxylic acid
6-[3,4-dihydroxy-6-(hydroxymethyl)-5-methoxyoxan-2-yl]-5,7-dihydroxy-2-(2,4,5-trihydroxyphenyl)-4H-chromen-4-one = 6-(4-{6-[3,4-dihydroxy-6-(hydroxymethyl)-5-methoxyoxan-2-yl]-5,7-dihydroxy-4-oxo-4H-chromen-2-yl}-2,5-dihydroxyphenoxy)-3,4,5-trihydroxyoxane-2-carboxylic acid
6-[3,4-dihydroxy-6-(hydroxymethyl)-5-methoxyoxan-2-yl]-5,7-dihydroxy-2-(2,4,5-trihydroxyphenyl)-4H-chromen-4-one = 6-(5-{6-[3,4-dihydroxy-6-(hydroxymethyl)-5-methoxyoxan-2-yl]-5,7-dihydroxy-4-oxo-4H-chromen-2-yl}-2,4-dihydroxyphenoxy)-3,4,5-trihydroxyoxane-2-carboxylic acid
6-[3,4-dihydroxy-6-(hydroxymethyl)-5-methoxyoxan-2-yl]-5,7-dihydroxy-2-(2,4,5-trihydroxyphenyl)-4H-chromen-4-one = 6-({6-[3,4-dihydroxy-6-(hydroxymethyl)-5-methoxyoxan-2-yl]-7-hydroxy-4-oxo-2-(2,4,5-trihydroxyphenyl)-4H-chromen-5-yl}oxy)-3,4,5-trihydroxyoxane-2-carboxylic acid
6-[3,4-dihydroxy-6-(hydroxymethyl)-5-methoxyoxan-2-yl]-5,7-dihydroxy-2-(2,4,5-trihydroxyphenyl)-4H-chromen-4-one = ({6-[5,7-dihydroxy-4-oxo-2-(2,4,5-trihydroxyphenyl)-4H-chromen-6-yl]-4,5-dihydroxy-3-methoxyoxan-2-yl}methoxy)sulfonic acid
6-[3,4-dihydroxy-6-(hydroxymethyl)-5-methoxyoxan-2-yl]-5,7-dihydroxy-2-(2,4,5-trihydroxyphenyl)-4H-chromen-4-one = {2-[5,7-dihydroxy-4-oxo-2-(2,4,5-trihydroxyphenyl)-4H-chromen-6-yl]-3-hydroxy-6-(hydroxymethyl)-5-methoxyoxan-4-yl}oxidanesulfonic acid
6-[3,4-dihydroxy-6-(hydroxymethyl)-5-methoxyoxan-2-yl]-5,7-dihydroxy-2-(2,4,5-trihydroxyphenyl)-4H-chromen-4-one = {2-[5,7-dihydroxy-4-oxo-2-(2,4,5-trihydroxyphenyl)-4H-chromen-6-yl]-4-hydroxy-6-(hydroxymethyl)-5-methoxyoxan-3-yl}oxidanesulfonic acid
6-[3,4-dihydroxy-6-(hydroxymethyl)-5-methoxyoxan-2-yl]-5,7-dihydroxy-2-(2,4,5-trihydroxyphenyl)-4H-chromen-4-one = 2-(2,5-dihydroxy-4-methoxyphenyl)-6-[3,4-dihydroxy-6-(hydroxymethyl)-5-methoxyoxan-2-yl]-5,7-dihydroxy-4H-chromen-4-one
6-[3,4-dihydroxy-6-(hydroxymethyl)-5-methoxyoxan-2-yl]-5,7-dihydroxy-2-(3-hydroxyphenyl)-4H-chromen-4-one = 6-({6-[3,4-dihydroxy-6-(hydroxymethyl)-5-methoxyoxan-2-yl]-5-hydroxy-2-(3-hydroxyphenyl)-4-oxo-4H-chromen-7-yl}oxy)-3,4,5-trihydroxyoxane-2-carboxylic acid
6-[3,4-dihydroxy-6-(hydroxymethyl)-5-methoxyoxan-2-yl]-5,7-dihydroxy-2-(3-hydroxyphenyl)-4H-chromen-4-one = 6-(3-{6-[3,4-dihydroxy-6-(hydroxymethyl)-5-methoxyoxan-2-yl]-5,7-dihydroxy-4-oxo-4H-chromen-2-yl}phenoxy)-3,4,5-trihydroxyoxane-2-carboxylic acid
6-[3,4-dihydroxy-6-(hydroxymethyl)-5-methoxyoxan-2-yl]-5,7-dihydroxy-2-(3-hydroxyphenyl)-4H-chromen-4-one = 6-({6-[3,4-dihydroxy-6-(hydroxymethyl)-5-methoxyoxan-2-yl]-7-hydroxy-2-(3-hydroxyphenyl)-4-oxo-4H-chromen-5-yl}oxy)-3,4,5-trihydroxyoxane-2-carboxylic acid
6-[3,4-dihydroxy-6-(hydroxymethyl)-5-methoxyoxan-2-yl]-5,7-dihydroxy-2-(3-hydroxyphenyl)-4H-chromen-4-one = (3-{6-[3,4-dihydroxy-6-(hydroxymethyl)-5-methoxyoxan-2-yl]-5,7-dihydroxy-4-oxo-4H-chromen-2-yl}phenyl)oxidanesulfonic acid
6-[3,4-dihydroxy-6-(hydroxymethyl)-5-methoxyoxan-2-yl]-5,7-dihydroxy-2-(3-hydroxyphenyl)-4H-chromen-4-one = {2-[5,7-dihydroxy-2-(3-hydroxyphenyl)-4-oxo-4H-chromen-6-yl]-3-hydroxy-6-(hydroxymethyl)-5-methoxyoxan-4-yl}oxidanesulfonic acid
6-[3,4-dihydroxy-6-(hydroxymethyl)-5-methoxyoxan-2-yl]-5,7-dihydroxy-2-(3-hydroxyphenyl)-4H-chromen-4-one = {2-[5,7-dihydroxy-2-(3-hydroxyphenyl)-4-oxo-4H-chromen-6-yl]-4-hydroxy-6-(hydroxymethyl)-5-methoxyoxan-3-yl}oxidanesulfonic acid
4-methoxy-6-[3-(4-methoxyphenyl)oxiran-2-yl]-5,6-dihydro-2H-pyran-2-one = 2-amino-4-({1-[(carboxymethyl)-C-hydroxycarbonimidoyl]-2-{[2-hydroxy-2-(4-methoxy-6-oxo-3,6-dihydro-2H-pyran-2-yl)-1-(4-methoxyphenyl)ethyl]sulfanyl}ethyl}-C-hydroxycarbonimidoyl)butanoic acid
4-methoxy-6-[3-(4-methoxyphenyl)oxiran-2-yl]-5,6-dihydro-2H-pyran-2-one = 2-amino-4-({1-[(carboxymethyl)-C-hydroxycarbonimidoyl]-2-{[2-hydroxy-1-(4-methoxy-6-oxo-3,6-dihydro-2H-pyran-2-yl)-2-(4-methoxyphenyl)ethyl]sulfanyl}ethyl}-C-hydroxycarbonimidoyl)butanoic acid
4-methoxy-6-[3-(4-methoxyphenyl)oxiran-2-yl]oxan-2-one = 2-amino-4-({1-[(carboxymethyl)-C-hydroxycarbonimidoyl]-2-{[2-hydroxy-2-(4-methoxy-6-oxooxan-2-yl)-1-(4-methoxyphenyl)ethyl]sulfanyl}ethyl}-C-hydroxycarbonimidoyl)butanoic acid
4-methoxy-6-[3-(4-methoxyphenyl)oxiran-2-yl]oxan-2-one = 2-amino-4-({1-[(carboxymethyl)-C-hydroxycarbonimidoyl]-2-{[2-hydroxy-1-(4-methoxy-6-oxooxan-2-yl)-2-(4-methoxyphenyl)ethyl]sulfanyl}ethyl}-C-hydroxycarbonimidoyl)butanoic acid
6-[3-(3-hydroxy-4-methoxyphenyl)oxiran-2-yl]-4-methoxy-2H-pyran-2-one = 2-amino-4-({1-[(carboxymethyl)-C-hydroxycarbonimidoyl]-2-{[2-hydroxy-1-(3-hydroxy-4-methoxyphenyl)-2-(4-methoxy-2-oxo-2H-pyran-6-yl)ethyl]sulfanyl}ethyl}-C-hydroxycarbonimidoyl)butanoic acid
6-[3-(3-hydroxy-4-methoxyphenyl)oxiran-2-yl]-4-methoxy-2H-pyran-2-one = 2-amino-4-({1-[(carboxymethyl)-C-hydroxycarbonimidoyl]-2-{[2-hydroxy-2-(3-hydroxy-4-methoxyphenyl)-1-(4-methoxy-2-oxo-2H-pyran-6-yl)ethyl]sulfanyl}ethyl}-C-hydroxycarbonimidoyl)butanoic acid
6-[3-(2,4-dimethoxyphenyl)oxiran-2-yl]-4-methoxy-2H-pyran-2-one = 2-amino-4-({1-[(carboxymethyl)-C-hydroxycarbonimidoyl]-2-{[2-(2,4-dimethoxyphenyl)-2-hydroxy-1-(4-methoxy-2-oxo-2H-pyran-6-yl)ethyl]sulfanyl}ethyl}-C-hydroxycarbonimidoyl)butanoic acid
6-[3-(2,4-dimethoxyphenyl)oxiran-2-yl]-4-methoxy-2H-pyran-2-one = 2-amino-4-({1-[(carboxymethyl)-C-hydroxycarbonimidoyl]-2-{[1-(2,4-dimethoxyphenyl)-2-hydroxy-2-(4-methoxy-2-oxo-2H-pyran-6-yl)ethyl]sulfanyl}ethyl}-C-hydroxycarbonimidoyl)butanoic acid
Heterophylliin G = 2-({7,8,9,12,13,14,20,29,30,33,34,35-dodecahydroxy-4,17,25,38-tetraoxo-3,18,21,24,39-pentaoxaheptacyclo[20.17.0.0²,¹⁹.0⁵,¹⁰.0¹¹,¹⁶.0²⁶,³¹.0³²,³⁷]nonatriaconta-5,7,9,11,13,15,26,28,30,32,34,36-dodecaen-28-yl}oxy)-3,4,5-trihydroxybenzoic acid
3-(3,4-dihydroxyphenyl)-N-[2-(4-hydroxyphenyl)ethyl]oxirane-2-carboximidic acid = 2-amino-4-({1-[(carboxymethyl)-C-hydroxycarbonimidoyl]-2-{[1-(3,4-dihydroxyphenyl)-2-hydroxy-2-{[2-(4-hydroxyphenyl)ethyl]-C-hydroxycarbonimidoyl}ethyl]sulfanyl}ethyl}-C-hydroxycarbonimidoyl)butanoic acid
3-(3,4-dihydroxyphenyl)-N-[2-(4-hydroxyphenyl)ethyl]oxirane-2-carboximidic acid = 2-amino-4-({1-[(carboxymethyl)-C-hydroxycarbonimidoyl]-2-{[2-(3,4-dihydroxyphenyl)-2-hydroxy-1-{[2-(4-hydroxyphenyl)ethyl]-C-hydroxycarbonimidoyl}ethyl]sulfanyl}ethyl}-C-hydroxycarbonimidoyl)butanoic acid
(2E)-3-(1,3-dihydroxy-4-oxocyclohexa-2,5-dien-1-yl)-N-[2-(4-hydroxyphenyl)ethyl]prop-2-enimidic acid = 6-[4-(2-{[(2E)-3-(1,3-dihydroxy-4-oxocyclohexa-2,5-dien-1-yl)-1-hydroxyprop-2-en-1-ylidene]amino}ethyl)phenoxy]-3,4,5-trihydroxyoxane-2-carboxylic acid
(2E)-3-(3,4-dihydroxyphenyl)-N-[2-(1-hydroxy-4-oxocyclohexa-2,5-dien-1-yl)ethyl]prop-2-enimidic acid = 3,4,5-trihydroxy-6-{2-hydroxy-5-[(1E)-2-{[2-(1-hydroxy-4-oxocyclohexa-2,5-dien-1-yl)ethyl]-C-hydroxycarbonimidoyl}eth-1-en-1-yl]phenoxy}oxane-2-carboxylic acid
(2E)-3-(3,4-dihydroxyphenyl)-N-[2-(1-hydroxy-4-oxocyclohexa-2,5-dien-1-yl)ethyl]prop-2-enimidic acid = 3,4,5-trihydroxy-6-{2-hydroxy-4-[(1E)-2-{[2-(1-hydroxy-4-oxocyclohexa-2,5-dien-1-yl)ethyl]-C-hydroxycarbonimidoyl}eth-1-en-1-yl]phenoxy}oxane-2-carboxylic acid
(2Z)-3-(3,4-dihydroxyphenyl)-2-hydroxy-N-[2-(4-hydroxyphenyl)ethyl]prop-2-enimidic acid = 3,4,5-trihydroxy-6-{2-hydroxy-5-[(1Z)-2-hydroxy-2-{[2-(4-hydroxyphenyl)ethyl]-C-hydroxycarbonimidoyl}eth-1-en-1-yl]phenoxy}oxane-2-carboxylic acid
(2Z)-3-(3,4-dihydroxyphenyl)-2-hydroxy-N-[2-(4-hydroxyphenyl)ethyl]prop-2-enimidic acid = 3,4,5-trihydroxy-6-{2-hydroxy-4-[(1Z)-2-hydroxy-2-{[2-(4-hydroxyphenyl)ethyl]-C-hydroxycarbonimidoyl}eth-1-en-1-yl]phenoxy}oxane-2-carboxylic acid
3-(1,3-dihydroxy-4-oxocyclohexa-2,5-dien-1-yl)-N-[2-(4-hydroxyphenyl)ethyl]propanimidic acid = 6-[4-(2-{[3-(1,3-dihydroxy-4-oxocyclohexa-2,5-dien-1-yl)-1-hydroxypropylidene]amino}ethyl)phenoxy]-3,4,5-trihydroxyoxane-2-carboxylic acid
3-(3,4-dihydroxyphenyl)-N-[2-(1-hydroxy-4-oxocyclohexa-2,5-dien-1-yl)ethyl]propanimidic acid = 3,4,5-trihydroxy-6-[2-hydroxy-5-(2-{[2-(1-hydroxy-4-oxocyclohexa-2,5-dien-1-yl)ethyl]-C-hydroxycarbonimidoyl}ethyl)phenoxy]oxane-2-carboxylic acid
3-(3,4-dihydroxyphenyl)-N-[2-(1-hydroxy-4-oxocyclohexa-2,5-dien-1-yl)ethyl]propanimidic acid = 3,4,5-trihydroxy-6-[2-hydroxy-4-(2-{[2-(1-hydroxy-4-oxocyclohexa-2,5-dien-1-yl)ethyl]-C-hydroxycarbonimidoyl}ethyl)phenoxy]oxane-2-carboxylic acid
Theaflavate B = 6-{[2-(3,4-dihydroxyphenyl)-7-hydroxy-3-[3,4,6-trihydroxy-5-oxo-1-(3,5,7-trihydroxy-3,4-dihydro-2H-1-benzopyran-2-yl)-5H-benzo[7]annulene-8-carbonyloxy]-3,4-dihydro-2H-1-benzopyran-6-yl]oxy}-3,4,5-trihydroxyoxane-2-carboxylic acid
Theaflavate B = 6-{[2-(3,4-dihydroxyphenyl)-6-hydroxy-3-[3,4,6-trihydroxy-5-oxo-1-(3,5,7-trihydroxy-3,4-dihydro-2H-1-benzopyran-2-yl)-5H-benzo[7]annulene-8-carbonyloxy]-3,4-dihydro-2H-1-benzopyran-7-yl]oxy}-3,4,5-trihydroxyoxane-2-carboxylic acid
Theaflavate B = 6-(4-{6,7-dihydroxy-3-[3,4,6-trihydroxy-5-oxo-1-(3,5,7-trihydroxy-3,4-dihydro-2H-1-benzopyran-2-yl)-5H-benzo[7]annulene-8-carbonyloxy]-3,4-dihydro-2H-1-benzopyran-2-yl}-2-hydroxyphenoxy)-3,4,5-trihydroxyoxane-2-carboxylic acid
Theaflavate B = 6-(5-{6,7-dihydroxy-3-[3,4,6-trihydroxy-5-oxo-1-(3,5,7-trihydroxy-3,4-dihydro-2H-1-benzopyran-2-yl)-5H-benzo[7]annulene-8-carbonyloxy]-3,4-dihydro-2H-1-benzopyran-2-yl}-2-hydroxyphenoxy)-3,4,5-trihydroxyoxane-2-carboxylic acid
Theaflavate B = 6-{[8-({[2-(3,4-dihydroxyphenyl)-6,7-dihydroxy-3,4-dihydro-2H-1-benzopyran-3-yl]oxy}carbonyl)-3,4-dihydroxy-5-oxo-1-(3,5,7-trihydroxy-3,4-dihydro-2H-1-benzopyran-2-yl)-5H-benzo[7]annulen-6-yl]oxy}-3,4,5-trihydroxyoxane-2-carboxylic acid
Theaflavate B = 6-{[8-({[2-(3,4-dihydroxyphenyl)-6,7-dihydroxy-3,4-dihydro-2H-1-benzopyran-3-yl]oxy}carbonyl)-3,6-dihydroxy-5-oxo-1-(3,5,7-trihydroxy-3,4-dihydro-2H-1-benzopyran-2-yl)-5H-benzo[7]annulen-4-yl]oxy}-3,4,5-trihydroxyoxane-2-carboxylic acid
Theaflavate B = 6-{[8-({[2-(3,4-dihydroxyphenyl)-6,7-dihydroxy-3,4-dihydro-2H-1-benzopyran-3-yl]oxy}carbonyl)-4,6-dihydroxy-5-oxo-1-(3,5,7-trihydroxy-3,4-dihydro-2H-1-benzopyran-2-yl)-5H-benzo[7]annulen-3-yl]oxy}-3,4,5-trihydroxyoxane-2-carboxylic acid
Theaflavate B = 6-({2-[8-({[2-(3,4-dihydroxyphenyl)-6,7-dihydroxy-3,4-dihydro-2H-1-benzopyran-3-yl]oxy}carbonyl)-3,4,6-trihydroxy-5-oxo-5H-benzo[7]annulen-1-yl]-3,5-dihydroxy-3,4-dihydro-2H-1-benzopyran-7-yl}oxy)-3,4,5-trihydroxyoxane-2-carboxylic acid
Theaflavate B = 6-({2-[8-({[2-(3,4-dihydroxyphenyl)-6,7-dihydroxy-3,4-dihydro-2H-1-benzopyran-3-yl]oxy}carbonyl)-3,4,6-trihydroxy-5-oxo-5H-benzo[7]annulen-1-yl]-3,7-dihydroxy-3,4-dihydro-2H-1-benzopyran-5-yl}oxy)-3,4,5-trihydroxyoxane-2-carboxylic acid
Theaflavate A = 6-[4-(3-{1-[5,7-dihydroxy-3-(3,4,5-trihydroxybenzoyloxy)-3,4-dihydro-2H-1-benzopyran-2-yl]-3,4,6-trihydroxy-5-oxo-5H-benzo[7]annulene-8-carbonyloxy}-6,7-dihydroxy-3,4-dihydro-2H-1-benzopyran-2-yl)-2-hydroxyphenoxy]-3,4,5-trihydroxyoxane-2-carboxylic acid
Theaflavate A = 6-[5-(3-{1-[5,7-dihydroxy-3-(3,4,5-trihydroxybenzoyloxy)-3,4-dihydro-2H-1-benzopyran-2-yl]-3,4,6-trihydroxy-5-oxo-5H-benzo[7]annulene-8-carbonyloxy}-6,7-dihydroxy-3,4-dihydro-2H-1-benzopyran-2-yl)-2-hydroxyphenoxy]-3,4,5-trihydroxyoxane-2-carboxylic acid
Theaflavate A = [5-(3-{1-[5,7-dihydroxy-3-(3,4,5-trihydroxybenzoyloxy)-3,4-dihydro-2H-1-benzopyran-2-yl]-3,4,6-trihydroxy-5-oxo-5H-benzo[7]annulene-8-carbonyloxy}-6,7-dihydroxy-3,4-dihydro-2H-1-benzopyran-2-yl)-2-hydroxyphenyl]oxidanesulfonic acid
Theaflavate A = 6,7-dihydroxy-2-(4-hydroxy-3-methoxyphenyl)-3,4-dihydro-2H-1-benzopyran-3-yl 1-[5,7-dihydroxy-3-(3,4,5-trihydroxybenzoyloxy)-3,4-dihydro-2H-1-benzopyran-2-yl]-3,4,6-trihydroxy-5-oxo-5H-benzo[7]annulene-8-carboxylate
3,5-dihydroxy-2-(4-hydroxyphenyl)-7-[(3,4,5-trihydroxy-6-methyloxan-2-yl)oxy]-4H-chromen-4-one = 6-(4-{3,5-dihydroxy-4-oxo-7-[(3,4,5-trihydroxy-6-methyloxan-2-yl)oxy]-4H-chromen-2-yl}phenoxy)-3,4,5-trihydroxyoxane-2-carboxylic acid
3,5-dihydroxy-2-(4-hydroxyphenyl)-7-[(3,4,5-trihydroxy-6-methyloxan-2-yl)oxy]-4H-chromen-4-one = 3,4,5-trihydroxy-6-{[5-hydroxy-2-(4-hydroxyphenyl)-4-oxo-7-[(3,4,5-trihydroxy-6-methyloxan-2-yl)oxy]-4H-chromen-3-yl]oxy}oxane-2-carboxylic acid
3,5-dihydroxy-2-(4-hydroxyphenyl)-7-[(3,4,5-trihydroxy-6-methyloxan-2-yl)oxy]-4H-chromen-4-one = 3,4,5-trihydroxy-6-{[3-hydroxy-2-(4-hydroxyphenyl)-4-oxo-7-[(3,4,5-trihydroxy-6-methyloxan-2-yl)oxy]-4H-chromen-5-yl]oxy}oxane-2-carboxylic acid
3,5,7-trihydroxy-2-(4-{[3,4,5-trihydroxy-6-(hydroxymethyl)oxan-2-yl]oxy}phenyl)-4H-chromen-4-one = 6-{[5,7-dihydroxy-4-oxo-2-(4-{[3,4,5-trihydroxy-6-(hydroxymethyl)oxan-2-yl]oxy}phenyl)-4H-chromen-3-yl]oxy}-3,4,5-trihydroxyoxane-2-carboxylic acid
3,5,7-trihydroxy-2-(4-{[3,4,5-trihydroxy-6-(hydroxymethyl)oxan-2-yl]oxy}phenyl)-4H-chromen-4-one = 6-{[3,7-dihydroxy-4-oxo-2-(4-{[3,4,5-trihydroxy-6-(hydroxymethyl)oxan-2-yl]oxy}phenyl)-4H-chromen-5-yl]oxy}-3,4,5-trihydroxyoxane-2-carboxylic acid
3,5,7-trihydroxy-2-(4-{[3,4,5-trihydroxy-6-(hydroxymethyl)oxan-2-yl]oxy}phenyl)-4H-chromen-4-one = 6-{[3,5-dihydroxy-4-oxo-2-(4-{[3,4,5-trihydroxy-6-(hydroxymethyl)oxan-2-yl]oxy}phenyl)-4H-chromen-7-yl]oxy}-3,4,5-trihydroxyoxane-2-carboxylic acid
5,14-dimethoxy-8,17-dioxatetracyclo[8.7.0.0²,⁷.0¹¹,¹⁶]heptadeca-2,4,6,11(16),12,14-hexaene-4,6-diol = 3,4,5-trihydroxy-6-({6-hydroxy-5,14-dimethoxy-8,17-dioxatetracyclo[8.7.0.0²,⁷.0¹¹,¹⁶]heptadeca-2,4,6,11(16),12,14-hexaen-4-yl}oxy)oxane-2-carboxylic acid
5,14-dimethoxy-8,17-dioxatetracyclo[8.7.0.0²,⁷.0¹¹,¹⁶]heptadeca-2,4,6,11(16),12,14-hexaene-4,6-diol = 3,4,5-trihydroxy-6-({4-hydroxy-5,14-dimethoxy-8,17-dioxatetracyclo[8.7.0.0²,⁷.0¹¹,¹⁶]heptadeca-2,4,6,11(16),12,14-hexaen-6-yl}oxy)oxane-2-carboxylic acid
5,14-dimethoxy-8,17-dioxatetracyclo[8.7.0.0²,⁷.0¹¹,¹⁶]heptadeca-2(7),3,5,11,13,15-hexaene-6,13-diol = 3,4,5-trihydroxy-6-({6-hydroxy-5,14-dimethoxy-8,17-dioxatetracyclo[8.7.0.0²,⁷.0¹¹,¹⁶]heptadeca-2(7),3,5,11,13,15-hexaen-13-yl}oxy)oxane-2-carboxylic acid
5,14-dimethoxy-8,17-dioxatetracyclo[8.7.0.0²,⁷.0¹¹,¹⁶]heptadeca-2(7),3,5,11,13,15-hexaene-6,13-diol = 3,4,5-trihydroxy-6-({13-hydroxy-5,14-dimethoxy-8,17-dioxatetracyclo[8.7.0.0²,⁷.0¹¹,¹⁶]heptadeca-2(7),3,5,11,13,15-hexaen-6-yl}oxy)oxane-2-carboxylic acid
5,14-dimethoxy-8,17-dioxatetracyclo[8.7.0.0²,⁷.0¹¹,¹⁶]heptadeca-2(7),3,5,11,13,15-hexaene-6,12-diol = 3,4,5-trihydroxy-6-({6-hydroxy-5,14-dimethoxy-8,17-dioxatetracyclo[8.7.0.0²,⁷.0¹¹,¹⁶]heptadeca-2(7),3,5,11(16),12,14-hexaen-12-yl}oxy)oxane-2-carboxylic acid
5,14-dimethoxy-8,17-dioxatetracyclo[8.7.0.0²,⁷.0¹¹,¹⁶]heptadeca-2(7),3,5,11,13,15-hexaene-6,12-diol = 3,4,5-trihydroxy-6-({12-hydroxy-5,14-dimethoxy-8,17-dioxatetracyclo[8.7.0.0²,⁷.0¹¹,¹⁶]heptadeca-2(7),3,5,11,13,15-hexaen-6-yl}oxy)oxane-2-carboxylic acid